SPTLC1
Organism: Homo sapiens

Complexes listed under this subunit:
1. Serine-palmitoyltransferase (SPTLC1, SPTLC3) complex: SPTLC1, SPTLC3 [CORUM; PMID 17023427]
2. Serine-palmitoyltransferase (SPTLC1, SPTLC2) complex: SPTLC1, SPTLC2 [CORUM, hu.MAP, hu.MAP2; PMID 17023427]
3. serine C-palmitoyltransferase complex: SPTLC1, SPTLC2, SPTSSB, SPTSSA, SPTLC3 [Compleat; PMID 17331073, 19416851]
4. Serine-palmitoyltransferase (SPTLC1, SPTLC2, SPTLC3) complex: SPTLC1, SPTLC2, SPTLC3 [CORUM, Compleat; PMID 17331073, 8058731]
5. Serine-palmitoyltransferase (SPTLC1, SPTLC3, ssSPTa) complex: SPTLC1 x2, SPTSSA x2, SPTLC3 x2 [CORUM, ComplexPortal; PMID 19416851, 14755292, 33558761]
6. Serine-palmitoyltransferase (SPTLC1, SPTLC2, ssSPTb) complex: SPTLC1 x2, SPTLC2 x2, SPTSSB x2 [CORUM, ComplexPortal; PMID 19416851, 14755292, 33558761]
7. Serine-palmitoyltransferase (SPTLC1, SPTLC3, ssSPTb) complex: SPTLC1 x2, SPTSSB x2, SPTLC3 x2 [CORUM, ComplexPortal; PMID 19416851, 14755292, 33558761, 19648650]
8. Serine-palmitoyltransferase (SPTLC1, SPTLC2, ssSPTa) complex: SPTLC1 x2, SPTLC2 x2, SPTSSA x2 [CORUM, ComplexPortal, PDB; PMID 19416851, 14755292, 33558761; PDB:7k0i, PDB:7k0l, PDB:7k0j, PDB:7k0k, PDB:7K0I]